# Shimotsuto
KEGG drug D06977

Properties:
  Component: Rehmannia root, Cnidium rhizome, Peony root, Japanese angelica root

Efficacy:
  Analeptic, Antihypertensive, Blood replenishment, Emmenagogue, Laxative

Classification:
  Therapeutic category of drugs in Japan > 5  Crude drugs and Chinese medicine formulations > 52  Traditional Chinese medicines > 520  Traditional Chinese medicines > 5200  Traditional Chinese medicines
  Classification of Japanese OTC drugs > Kampo preparations > 78 Kampo formulas (210 formulas)
  Risk category of Japanese OTC drugs > Second-class OTC drugs > TCM formulas > Shimotsuto
  Traditional Chinese Medicine in Japan > Formulas > Formulas for warming the interior > Formulas for warming the interior
  Traditional Chinese Medicine in Japan > Formulas > Formulas for blood > Formulas for replenishing blood

Comment:
  Therapeutic category: 5200
  Product: D06977<JP>

Cross-references:
  PubChem: 51091319
